Deslanoside Drug Metabolism Action Pathway (PW145169)

Organism: Homo sapiens
Category: Drug Action

Compounds and other labels in the diagram:
Deslanoside